Configuration of GRB2 in Protein Interaction and Signal Transduction
The Configuration of GRB2 in Protein Interaction and Signal Transduction. Dingyi Wang, et al. Biomolecules. 2024 Mar;14(3). PMC10968029, F4

The interaction between SH2 and SH3 domains of GRB2 with upstream and downstream proteins in the signal pathway is illustrated as follows: (a–e) Interactions with upstream proteins involving the SH2 domain of GRB2; (a) The role of the GRB2 SH2 domain in mediating EGFR activation and internalization; (b) Formation of a heterotetramer between two inactivated FGFR2 and the GRB2 SH2 domain in the absence of growth factors, with Shp2 mediating recruitment in the presence of growth factors; (c) Shc recruiting GRB2 through different phosphorylation sites to mediate the MAPK and c-Myc pathway; (d) Involvement of the GRB2 SH2 domain in receptor tyrosine kinase (c-Met and IGFR)-mediated pathways; (e) Participation of GRB2 in the downstream signaling of non-receptor tyrosine kinase integrins; (f,g) Interactions with downstream proteins involving the n-SH3 domain of GRB2 or c-SH3 domain of GRB2; (f) Binding of the GRB2 SH3 domain to downstream proteins such as SOS, Cbl, and Dynamin; (g) Interaction between GAREM and the GRB2 c-SH3 domain mediating MAPK signaling pathway conduction; (h) Participation of GRB2 in the activation of mTOR and ERK through its c-SH3 domain, along with PRR14 and Gab2, respectively; (i) SUMOylation of GRB2 promoting the formation of more GRB2-SOS complexes, mediating ERK activation. Key abbreviations: EGFR, epidermal growth factor receptor; FGFR, fibroblast growth factor receptor; Shp2, Src-homology-2-domain-containing protein tyrosine phosphatase. MAPK, mitogen-activated protein kinase; c-Myc, Myc proto-oncogene protein; IRS-1, insulin receptor substrate 1; FAK, focal adhesion kinase; cyt-PTPe, tyrosine phosphatase epsilon; PR, proline-rich domain; GAREM, GRB2-associated regulator of ERK/MAPK; PRR14, proline-rich protein 14; SUMO, small ubiquitin-like modifier

Automatic matches of the figure's words to Homo sapiens gene names (unchecked): EGFR, CBL, PRR14, GAB1, IRS1, SRC, GAB2, MTOR
